Organism: Homo sapiens
Source: DIANA-TarBase

Experimentally supported targets (154):
UBE2Z, PGRMC2, AFTPH, ABI3BP, NIN, ZFP36L2, KHSRP, AFF4, SPRED1, LRP1, MEST, S1PR1, CDC27, HNRNPA0, CCL2, MME, SCAMP2, LCOR, GATC, ADM, IL1A, RPLP0, H3-3B, CTDSPL2, TSPAN5,
CNN3, INTS6, ARID1A, ARHGAP5, PSD3, COPS2, UBE4A, NAB1, DYNC1LI2, ZNF638, KDELR2, RNF24, TNPO1, CAMK4, TAF15, GPCPD1, WDR37, ZNF627, HLA-DRB1, TGFBR2, SPATA2, HAS2, ZNF439, PELI1, LUM,
ZNF160, TBC1D5, ANKRD44, ABCC1, PKIA, ATP11A, SWAP70, STIP1, IKBIP, SLC25A25, ZNF217, MTCL2, FIGN, YY1, TMF1, EPC2, MED13, ZFP36L1, GPAT3, CD48, RBBP7, NHLRC2, HDIP1, NFE2L1, STC2,
NCOA3, NUP54, CCN2, HLA-DQA2, MNDA, NBN, RBM27, BEND4, SAMD8, RSPRY1, GAS7, ZNF197, GPR183, PKN2, CXCL2, BRCA1, ZC3H12C, DDHD1, DENND5B, CEBPB, ARNT2, ST8SIA4, CLSTN1, MAP1B, SERPINE1,
ZFAND3, E2F7, HSPH1, UBE2B, ARRDC3, BUB3, SCRN1, SLC19A2, ARHGAP18, FOS, BRD1, EIF4A2, NF1, ZNF721, THOC2, TBL1XR1, FOSL2, H4C5, RC3H1, HK2, ZNF700, DCAF17, CRIM1, MTPN, DHCR24,
ARHGAP11A, RNF19A, CEP97, AEN, CAMK2N1, G3BP1, CNOT1, MGA, CAP1, CDCP1, UTP25, BBC3, TTI1, ZFAND6, COL12A1, CUL4B, ANKIB1, LIF, FOXP1, FSTL1, PPARA, DIDO1, C2CD2, CD2AP, HMGB2,
ZBTB9, AHNAK, SLC7A11, KLHDC10

microRNA: hsa-miR-181d-5p
